# Bardet-Biedl Syndrome
Organism: Homo sapiens
Source: DisGeNet, disease

Members (23):
ARL6, BBIP1, BBS1, BBS10, BBS12, BBS2, BBS4, BBS5, BBS7, BBS9, CEP290, CFAP418, IFT172, IFT27, LZTFL1, MKKS, MKS1, NPHP1, SDCCAG8, TMEM67, TRIM32, TTC8, WDPCP